Organism: Homo sapiens
EC: 1.8.1.9
Location: Mitochondrion
General function: Involved in oxidoreductase activity
Specific function: Maintains thioredoxin in a reduced state. Implicated in the defenses against oxidative stress. May play a role in redox-regulated cell signaling.
Domains: Pyr_redox (PF00070), Pyr_redox_2 (PF07992), Pyr_redox_dim (PF02852)

Reactions:
Thioredoxin + NADP = thioredoxin disulfide + NADPH (experimental data)
Thioredoxin + NADP = Thioredoxin disulfide + NADPH+Hydrogen Ion (experimental data; R02016)
reaction R03596 (experimental data)
reaction R09372 (experimental data)

Pathways:
Pyrimidine metabolism (map00240); Selenocompound metabolism (map00450)

Associated metabolites:
FAD; NADP; NADPH; 3-Deoxy-D-glycero-D-galacto-2-nonulosonic acid; Selenium; Selenocysteine; Hydrogen Ion; Hydrogen selenide; Water; Selenite; Methylselenic acid; Methaneselenol

Gene Ontology:
Biological process: hemopoiesis; heart development; response to selenium ion; cell redox homeostasis; response to oxygen radical
Cellular component: mitochondrion
Component: cytoplasm; intracellular part; cell part
Function: thioredoxin-disulfide reductase activity; nadp or nadph binding; antioxidant activity; oxidoreductase activity; adenyl nucleotide binding; purine nucleoside binding; nucleoside binding; oxidoreductase activity, acting on nadh or nadph; oxidoreductase activity, acting on a sulfur group of donors, nad or nadp as acceptor; fad or fadh2 binding; catalytic activity; nucleotide binding; binding
Molecular function: flavin adenine dinucleotide binding; thioredoxin-disulfide reductase activity; NADP binding
Process: cell redox homeostasis; cellular homeostasis; metabolic process; oxidation reduction; cellular process

References:
PMID 15489334, PMID 19608861, PMID 10591208, PMID 10455115, PMID 9923614, PMID 10215850, PMID 10608886, PMID 11060283

Protein: Thioredoxin reductase 2, mitochondrial (gene TXNRD2, UniProt Q9NNW7, HMDBP00158, locus 22q11.21); also called SelZ, Selenoprotein Z, TR-beta, Thioredoxin reductase TR3